MNXR157453: reaction in the MetaNetX namespace

Reaction: (2-hydroxyphenyl)acetate = 3,4-dihydroxyphenylacetate
Not balanced or not checked.
Compounds:
- (2-hydroxyphenyl)acetate (MNXM2160; chebi:62423), C8H7O3, charge -1, SMILES O=C([O-])CC1=CC=CC=C1O
- 3,4-dihydroxyphenylacetate (MNXM645; chebi:17612), C8H7O4, charge -1, SMILES O=C([O-])CC1=CC=C(O)C(O)=C1

The same reaction in each source database:
- BiGG FLAVO3: 3-4-Dihydroxyphenylacetate = 2-Hydroxyphenylacetate
